RFC2 (SGD:S000003829)
GO-CAM causal activity model. Organism: Saccharomyces cerevisiae S288C.

Annotated activities:
- RFC2 acts in mismatch repair [PMID 10072354]
- RFC2 acts in sister chromatid cohesion [PMID 11389843]
- RFC2 acts in DNA replication checkpoint signaling [PMID 9671499]
- RFC2 acts in leading strand elongation [PMID 1346062]
Other statements:
- RFC2 (contributes to DNA clamp loader activity) [PMID 8995429]
- RFC2 (located in nucleus) [PMID 23613772]
- RFC2 (part of Ctf18 RFC-like complex) [PMID 11389843]
- RFC2 (part of DNA replication factor C complex) [PMID 8202350]
- RFC2 (part of Elg1 RFC-like complex) [PMID 12912927]
- RFC2 (part of Rad17 RFC-like complex) [PMID 10660302]